Reaction class: C1b-C2a:O7a-*:C1c-C2c; C1c-C2c:*-*:C1b+C4a+C8y-C2a+C4a+C8y
KEGG reaction class RC02270 (atom-type changes at the reaction centre, the different atoms and the matched atoms)

Substrate-product pairs
  3-Carbamoyl-2-phenylpropionaldehyde / Atropaldehyde

Reactions
  3-Carbamoyl-2-phenylpropionaldehyde <=> Atropaldehyde + CO2 + Ammonia (R08308)
